Hspe1 (MGI:MGI:104680)
GO-CAM causal activity model. Organism: Mus musculus.

Other statements:
- Hspe1 (located in mitochondrion (part of brain)) [high throughput direct assay: PMID 14651853]
- Hspe1 (located in mitochondrion (part of heart)) [high throughput direct assay: PMID 14651853]
- Hspe1 (located in mitochondrion (part of liver)) [high throughput direct assay: PMID 14651853]
- Hspe1 (located in mitochondrion (part of metanephros)) [high throughput direct assay: PMID 14651853]
- Hspe1 (located in mitochondrion) [high throughput direct assay: PMID 18614015]